Automatic matches of the figure's words to Homo sapiens gene names (unchecked): HORMAD1, APC, CTNNB1, LEF1, CCND1, MMP7, MMP9
Automatic matches of the figure's words to Mus musculus gene names (unchecked): Hormad1, Apc, Ctnnb1, Lef1, Myc, Ccnd1, Axin2, Mmp7, Mmp9

Caption: Aberrant HORMAD1 expression suppresses the degradation of cytosolic β-catenin and promotes nuclear β-catenin accumulation by regulating AKT/GSK-3β signaling to activate the Wnt/β-catenin pathway, accompanied with upregulation of downstream target genes and induction of EMT to promote tumor growth and metastasis in lung cancer.
Paper: The cancer/testis antigen HORMAD1 mediates epithelial–mesenchymal transition to promote tumor growth and metastasis by activating the Wnt/β-catenin signaling pathway in lung cancer. Kang Liu, et al. Cell Death Discov. 2022;8:136. PMC8960869, F8
Pathway figure: Mechanism by which HORMAD1 functions to promote the malignant phenotypes of lung cancer cells
